MNXR133226: peroxidase

Reaction: Tetramethylphenylenediamine + H2O2 = Acceptor + 2 H2O
Not balanced or not checked.
Compounds:
- Tetramethylphenylenediamine (MNXM169224; sabiorkM:21187)
- H2O2 (MNXM732620; chebi:16240), H2O2, charge 0, SMILES [H]OO[H]
- Acceptor (MNXM8975; keggC:C00028)
- H2O (WATER; mnx:WATER), H2O, charge 0, SMILES [H]O[H]
EC numbers: 1.11.1.7 (peroxidase)

The same reaction in each source database:
- SABIO-RK 7147: H2O2 + Tetramethylphenylenediamine = 2 H2O + Oxidized donor
